Guanylate cyclase soluble subunit alpha-2 (gene GUCY1A2, UniProt P33402, HMDBP01072, locus 11q21-q22); also called GCS-alpha-2

Organism: Homo sapiens
EC: 4.6.1.2
Location: Cytoplasm
General function: Involved in phosphorus-oxygen lyase activity
Specific function: Has guanylyl cyclase on binding to the beta-1 subunit. Isoform 2 acts as a negative regulator of guanylyl cyclase activity as it forms non-functional heterodimers with the beta subunits.
Domains: Guanylate_cyc (PF00211), HNOB (PF07700), HNOBA (PF07701)

Reactions
reaction R00434 (experimental data)

Pathways
Adenine phosphoribosyltransferase deficiency (APRT) (SMP00535); Adenosine Deaminase Deficiency (SMP00144); Adenylosuccinate Lyase Deficiency (SMP00167); AICA-Ribosiduria (SMP00168); Azathioprine Action Pathway (SMP00427); Circadian entrainment (map04713); Gap junction (map04540); Gout or Kelley-Seegmiller Syndrome (SMP00365); Lesch-Nyhan Syndrome (LNS) (SMP00364); Long-term depression (map04730); Mercaptopurine Action Pathway (SMP00428); Mitochondrial DNA depletion syndrome (SMP00536); Molybdenum Cofactor Deficiency (SMP00203); Myoadenylate deaminase deficiency (SMP00537); Purine metabolism (map00230); Purine metabolism (map00230); Purine Nucleoside Phosphorylase Deficiency (SMP00210); Salivary secretion (map04970); Thioguanine Action Pathway (SMP00430); Vascular smooth muscle contraction (map04270); Xanthine Dehydrogenase Deficiency (Xanthinuria) (SMP00220); Xanthinuria type I (SMP00512); Xanthinuria type II (SMP00513)

Associated metabolites
Guanosine triphosphate; Magnesium; Manganese; Cyclic GMP; Pyrophosphate; Phosphate; Isosorbide Mononitrate (PMID 1852778, 20089135)

Gene Ontology
Biological process: intracellular signal transduction; positive regulation of cGMP biosynthetic process; signal transduction; blood coagulation
Cellular component: cytosol
Function: guanylate cyclase activity; phosphorus-oxygen lyase activity; cyclase activity; heme binding; cation binding; iron ion binding; lyase activity; transition metal ion binding; ion binding; metal ion binding; binding; catalytic activity
Molecular function: GTP binding; guanylate cyclase activity; heme binding
Process: purine nucleotide biosynthetic process; purine nucleotide metabolic process; intracellular signaling pathway; signaling; metabolic process; nitrogen compound metabolic process; signaling pathway; nucleoside monophosphate metabolic process; cellular nitrogen compound metabolic process; nucleoside monophosphate biosynthetic process; nucleobase, nucleoside, nucleotide and nucleic acid metabolic process; nucleobase, nucleoside and nucleotide metabolic process; nucleoside phosphate metabolic process; nucleotide metabolic process; cyclic nucleotide biosynthetic process; cgmp biosynthetic process

References
PMID 15489334, PMID 16959974, PMID 1683630, PMID 7673142